Pathway figure: Simplified illustration of the phenylpropanoid biosynthesis pathway and its tributaries
Paper: Metabolic pathways engineering for drought or/and heat tolerance in cereals. Songtao Liu, et al. Front Plant Sci. 2023;14(3):1111875. PMC10557149, F3
Possible Homo sapiens genes, matched automatically to the figure's text: PAM, LRIT1, SHCBP1, LYST, CTH, SLC2A1, COMT, BRD2, CGA, FSHB, CAD, DFFB, ACOD1

Caption: Simplified illustration of the phenylpropanoid biosynthesis pathway and its tributaries. Phenylpropanoid pathway provides precursors to two major downstream routes – lignin and flavonoid biosynthesis pathways, which are the major sources of diverse plant secondary metabolites. Key enzymes are shown in blue and abbreviated as follows: PAL, phenylalanine ammonia lyase; C4H, cinnamate 4-hydroxylase; 4CL, 4-coumaroyl CoA-Ligase; C3H, p-coumaroyl shikimate/quinate 3-hydroxylase; CHS, chalcone synthase; HCT, hydroxycinnamoyl-CoA shikimate/quinate hydroxycinnamoyl transferase; C3′H, p-coumaroyl shikimate 3′ hydroxylase; CSE, caffeoyl shikimate esterase; CCoAOMT, caffeoyl CoA O-methyltransferase; CCR, cinnamoyl CoA reductase; COMT, caffeic acid/5-hydroxyferulic acid O-methyltransferase; F5H, ferulate 5-hydroxylase; CAD, (hydroxy)cinnamyl alcohol dehydrogenase; CHI, chalcone isomerase; F3H, flavanone 3-hydroxylase; FNS, flavone synthase; IFS, isoflavone synthase; FLS, flavonol synthase; IOMT, isoflavone O-methyltransferase; IFR, isoflavone reductase; DFR, fihydroflavonol 4-reductase; ANS, anthocyanin synthase; F3′H, flavonoid 3′-hydroxylase. Note: Complete arrows show a one-step enzymatic reaction, whereas dashed arrows denote series of enzymatic steps that have been abstracted for simplicity purposes. Bold text is for emphasis of key stages and/or enzymes. Adopted from (Emiliani et al., 2009; Dong and Lin, 2021; Ferreira and Antunes, 2021).
